Summarized diagram proposing that IGFBPs secreting PD-MSCsPRL-1 are the key antiadipogenic factors inhibiting adipogenesis in OFs from GO patients through upregulation of FAK and downregulation of the PI3K/AKT/mTOR signaling pathway
Functionally enhanced placenta-derived mesenchymal stem cells inhibit adipogenesis in orbital fibroblasts with Graves’ ophthalmopathy. Jae Yeon Kim, et al. Stem Cell Res Ther. 2020;11:469. PMC7643360, Fig. 5

Automatic matches of the figure's words to Homo sapiens gene names (unchecked): IRS1, PDK1, PTEN, DEPTOR
